Possible Homo sapiens genes, matched automatically to the figure's text: TGFB1, TGFB2, TGFB3, KEAP1, GABPA, NFE2L2, NFKB1, RELA, RELB, REL, NFKB2, HMOX1

Caption: Summary of the lung fibrosisrelated intracellular signaling pathways induced by bleomycin, chronic intermittent hypoxia, and anti-fibrotic drug mechanisms. PF: pirfenidone; Keap1: Kelch-like ECH-associated protein 1; Nrf2: nuclear factor-erythroid-related factor 2; HO-1: heme oxygenase-1.
Paper: The Effects of Chronic Intermittent Hypoxia in Bleomycin-Induced Lung Injury on Pulmonary Fibrosis via Regulating the NF-κB/Nrf2 Signaling Pathway. Hyeon Hui Kang, et al. Tuberc Respir Dis (Seoul). 2020 Dec;83(Supple 1):S63-S74. PMC7837382, F8
Pathway figure: Summary of the lung fibrosisrelated intracellular signaling pathways induced by bleomycin, chronic intermittent hypoxia, and anti-fibrotic drug mechanisms
